A KEGG ortholog group

Diseases
* Autosomal recessive intellectual developmental disorder (H00768)

Functional classification
* KEGG Orthology (KO) > Not Included in Pathway or Brite > Unclassified: signaling and cellular processes > Signaling proteins

This ortholog is protein Lines.
KEGG ortholog K22533
Symbol: LINS1

Genes in model organisms
* Homo sapiens (human): LINS1
* Mus musculus (house mouse): Lins1
* Drosophila melanogaster (fruit fly): lin
* Rattus norvegicus (rat): Lins1
* Danio rerio (zebrafish): lins1

References
* Hatini V et al. Tissue- and stage-specific modulation of Wingless signaling by the segment polarity gene lines. Genes Dev 14:1364-76 (2000) doi:10.1101/gad.14.11.1364
